Organism: Homo sapiens
Assembly: Heterodimer

Components:
1. MCIDAS (Multicilin, UniProt D6RGH6), 1 copy
2. GMNN (Geminin, UniProt O75496), 1 copy

PDB structures: 4bry
hu.MAP: huMAP3_02716.1
Evidence: physical interaction evidence used in manual assertion (ECO:0000353); intact:EBI-3954387
References: PMID 29243212, PMID 21543332

Complex: IDAS-Geminin complex
Complex Portal accession: CPX-661
Also called: Geminin-Multicilin complex; IDAS-GMNN complex; GEMI-MCIN complex; IDAS-GEMI complex

Required for cell cycle progression, inhibiting the formation of the Cdt1-Geminin complex (CPX-659), thus inhibiting the function of Geminin in DNA replication licensing regulation.

Properties: The MCIDAS/Idas and Geminin coiled-coil regions form a head to head (parallel) heterodimer. The secondary structure is alpha-helical from residues Pro-94 to Asn-159 for Geminin and from Pro-178 to Leu-241 for Idas. The overall structure is similar to the coiled-coil domain of the Geminin-Geminin homodimer. The Geminin homodimer is very stable and probably has a very slow rate of dissociation. Once it is assembled, Idas is not able to form heterodimers with Geminin, at least in vitro. Only when both proteins are co-expressed do they assemble into a heterodimer, suggesting that Idas can only interact with newly synthesized, but not pre-existing, Geminin.

Gene Ontology: nucleus (GO:0005634); regulation of mitotic cell cycle (GO:0007346); regulation of DNA-dependent DNA replication initiation (GO:0030174)